3-oxopropanoate (Homo sapiens): relations recorded in Recon X
The pairs below are inferred automatically from reactions and complexes. Any citations are for those, not for the pair itself.

3-oxopropanoate is produced from 2-oxoglutarate(2-) [PMID 15304357]; 3-hydroxypropionate [PMID 4507604, 13672942]; beta-alanine [PMID 15304357].
3-oxopropanoate is used to produce 2-oxoglutarate(2-) [PMID 15304357]; 3-hydroxypropionate [PMID 4507604]; acetyl-CoA(4-) [PMID 1527093, 6418146, 10947204]; beta-alanine [PMID 15304357].
3-oxopropanoate reacts with L-glutamate(1-) [PMID 15304357]; coenzyme A(4-) [PMID 1527093, 6418146, 10947204].